Pathway figure: Convergent and disease-specific exRNA-related mechanisms across neurodegenerative disorders
Paper: Extracellular RNAs as Messengers and Early Biomarkers in Neurodegeneration. Kaidong Lu, et al. Int J Mol Sci. 2026 Jan;27(1). PMC12785285, F4

Caption: Convergent and disease-specific exRNA-related mechanisms across neurodegenerative disorders. This schematic summarizes shared and disease-specific extracellular RNA (exRNA) features across major neurodegenerative disorders, including Alzheimer’s disease (AD), Parkinson’s disease (PD), and amyotrophic lateral sclerosis (ALS). Abnormal exRNAs of diverse classes (miRNAs, lncRNAs, mRNAs, circRNAs) can be released and act within distinct neural cell types, including neurons, astrocytes, and microglia. Convergent mechanisms observed across diseases include RNA oxidation (e.g., 8-hydroxyguanosine and 8-oxo-guanosine), mitochondrial-derived RNAs, and neuroinflammatory signaling, reflecting shared stress and degenerative pathways. In parallel, disease-specific exRNA candidates (e.g., BACE1-AS in AD, miR-137 in PD, and miR-214 in ALS) illustrate how distinct molecular signatures may confer mechanistic specificity. This figure is intended as a conceptual integration of themes discussed in Section 7.7 rather than an exhaustive or quantitative comparison of individual exRNA species. Colored dots represent extracellular RNAs (exRNAs) originating from different CNS cell types, with green, orange, and blue indicating astrocyte-, microglia-, and neuron-derived exRNAs, respectively. Arrows indicate the directional association of exRNAs with downstream convergent mechanisms or disease-specific candidate pathways. Dashed lines, brackets, and dashed frames denote conceptual groupings or modular organization rather than direct physical interactions. Created in BioRender. Lu, K. (2025) https://BioRender.com/f0xubmk
